gamma-Linolenyl carnitine (Homo sapiens): relations recorded in Recon X
The pairs below are inferred automatically from reactions and complexes. Any citations are for those, not for the pair itself.

gamma-Linolenyl carnitine is produced from (R)-carnitine; gamma-linolenoyl-CoA(4-).
gamma-Linolenyl carnitine is used to produce (R)-carnitine; gamma-linolenoyl-CoA(4-).
gamma-Linolenyl carnitine reacts with coenzyme A(4-).